A human signalling or metabolic network element (an asterisk marks a variant)

Definition:
(LHB+CGA) -> LHCGR -> GNAS -> ADCY -> cAMP -> PKA

Steps:
1. (LHB+CGA) activates LHCGR.
2. LHCGR activates GNAS.
3. GNAS activates ADCY (ADCY1, ADCY2, ADCY3, ADCY4, ADCY5, ADCY6, ADCY7, ADCY8, ADCY9).
4. ADCY leads to cAMP (3', 5'-Cyclic AMP).
5. cAMP activates PKA (PRKACA+PRKACB+PRKACG).

Metabolites:
3',5'-Cyclic AMP (C00575)

Genes:
LHB; luteinizing hormone beta polypeptide (GeneID 3972)
CGA; glycoprotein hormones, alpha polypeptide (GeneID 1081)
LHCGR; luteinizing hormone/choriogonadotropin receptor (GeneID 3973)
GNAS; GNAS complex locus (GeneID 2778)
ADCY1; adenylate cyclase 1 (GeneID 107)
ADCY2; adenylate cyclase 2 (GeneID 108)
ADCY3; adenylate cyclase 3 (GeneID 109)
ADCY4; adenylate cyclase 4 (GeneID 196883)
ADCY5; adenylate cyclase 5 (GeneID 111)
ADCY6; adenylate cyclase 6 (GeneID 112)
ADCY7; adenylate cyclase 7 (GeneID 113)
ADCY8; adenylate cyclase 8 (GeneID 114)
ADCY9; adenylate cyclase 9 (GeneID 115)
PRKACA; protein kinase cAMP-activated catalytic subunit alpha (GeneID 5566)
PRKACB; protein kinase cAMP-activated catalytic subunit beta (GeneID 5567)
PRKACG; protein kinase cAMP-activated catalytic subunit gamma (GeneID 5568)

Name of this network: LHCGR-GNAS-PKA signaling pathway
KEGG network element N00885, Homo sapiens
Type: Reference

Network maps:
KISS1-GnRH-LH/FSH-E2 signaling (nt06323)

Pathways:
cAMP signaling pathway (hsa04024)

References:
Choi J and Smitz J. Luteinizing hormone and human chorionic gonadotropin: origins of difference. Mol Cell Endocrinol 383:203-13 (2014) doi:10.1016/j.mce.2013.12.009
Bjelic MM et al. Molecular adaptations of testosterone-producing Leydig cells during systemic in vivo blockade of the androgen receptor. Mol Cell Endocrinol 396:10-25 (2014) doi:10.1016/j.mce.2014.08.007
